Organism: Homo sapiens

Regulation collected from pathway and interaction resources:
E2F4 (Transcription factor E2F4) regulates transcription of [this gene product] [HTRIdb; PMID 17531812]
Binding partners, no direction known: MUC7 [HPRD, SPIKE; PMID 16203048, 17145710]

Intercellular roles and location: ecm, extracellular, intracellular, secreted

Target: HTN3
Identifier: P15516
Protein name: Histatin-3